Pathway figure: An overview of gene regulation in bacteria by small RNAs derived from mRNA 3′ ends
Paper: An overview of gene regulation in bacteria by small RNAs derived from mRNA 3′ ends. Falk Ponath, et al. FEMS Microbiol Rev. 2022 Sep;46(5):fuac017. PMC9438474, F7

Caption: Common regulatory networks of 3′ UTR-derived sRNAs. (A) In V. cholerae, the transcription factor FadR activates the expression of FarS and its parental mRNA fabB, of which the latter is involved in fatty acid synthesis. Simultaneously, FadR and FarS repress fadE expression that is part of the opposing β-oxidation pathway for fatty acids. Thus, this mixed feed-forward loop enables an efficient fatty acid metabolism. (B)The autoregulatory sRNA OppZ ensures a proper balance of the different proteins of the Opp peptide uptake system in V. cholerae. Through causing premature transcription termination of its parental mRNA, for all but the peptide-binding protein OppA, OppZ limits expression of oppBCDF as well as itself. (C) Mixed feed-forward loops can also be involved in the regulation of stress. As exemplified by the CpxR-dependent protein CpxP and sRNA CpxQ of the Enterobacteriales. Through translational inhibtion of diverse IMPs, CpxQ reduces the CpxR-mediated transcription of CpxP as well as the sRNA itself. Both components of the Cpx pathway ensure a reduction of misfolded IMPs and thus alleviate IM stress.
